Data on one enzyme class from the literature (BRENDA)
Reaction: GTP + 5-hydroxy-L-lysine = GDP + 5-phosphonooxy-L-lysine
Natural substrates and products in Rattus norvegicus: GTP + 5-hydroxy-L-lysine -> GDP + O-phosphohydroxy-L-lysine (erythro-5-hydroxy-L8-lysine) [Hiles 1972]; GTP + 5-hydroxy-L-lysine -> GDP + O-phosphohydroxy-L-lysine [Chang 1977]
Substrates and products in Rattus norvegicus: GTP + allohydroxy-L-lysine -> ? [Hiles 1972]; no activity with D-isomers, ITP can partially substitute for GTP [Hiles 1972]; no activity with threonine, serine, or hydroxyproline [Chang 1977]
Metals and ions in Rattus norvegicus: Ca2+ (requirement of a divalent metal ion, 1 mM, 13% of activity compared to Mg2+) [Hiles 1972]; Co2+ (requirement of a divalent metal ion, 1 mM, 13% of activity compared to Mg2+) [Hiles 1972]; Cu2+ (requirement of a divalent metal ion, 1 mM, 13% of activity compared to Mg2+) [Hiles 1972]; Fe2+ (requirement of a divalent metal ion, 1 mM, 13% of activity compared to Mg2+) [Hiles 1972]; Hg2+ (requirement of a divalent metal ion, 1 mM, 13% of activity compared to Mg2+) [Hiles 1972]; Mg2+ (requirement of a divalent metal ion, Mg2+ yields highest activity) [Hiles 1972]; Mn2+ (requirement of a divalent metal ion, 1 mM, 13% of activity compared to Mg2+, strong inhibition in presence of 1 mM Mg2+) [Hiles 1972]; K+, Li+ have no influence [Hiles 1972]; Mg2+ (required) [Chang 1977]
Inhibitors (-) in Rattus norvegicus: 2-Amino-5-hydroxyadipate (4 isomers, 40 mM, strong inhibition) [Hiles 1972]; 4,5-Dehydro-(trans)-L-lysine [Hiles 1972]; carnitine (2 isomers) [Hiles 1972]; choline (40 mM, weak inhibition) [Hiles 1972]; D-Lysine [Hiles 1972, Chang 1977]; D-ornithine [Hiles 1972, Chang 1977]; ethanolamine (40 mM, weak inhibition) [Hiles 1972]; Hydroxy-L-pipecolate [Hiles 1972]; hydroxy-L-proline (40 mM, strong) [Hiles 1972]; L-2,4-diamino-n-butyrate [Hiles 1972]; L-homoserine (40 mM, weak inhibition) [Hiles 1972]; L-lysine (higher inhibitory effect than with D-lysine) [Hiles 1972]; L-ornithine (higher inhibitory effect than with D-ornithine) [Hiles 1972]; Mn2+ (at 1 mM, in presence of 1 mM Mg2+, strong inhibition, but activation in absence of Mg2+) [Hiles 1972]; S-aminoethyl-L-cysteine [Hiles 1972]; Zn2+ (at 1 mM, in presence of 1 mM Mg2+, strong inhibition) [Hiles 1972]; choline [Chang 1977]; ethanolamine [Chang 1977]; L-lysine [Chang 1977]; L-ornithine [Chang 1977]; no inhibition by serine, threonine, and hydroxyproline [Chang 1977]
KM in Rattus norvegicus: 0.0056 mM for hydroxy-L-lysine (pH 8.0, 37°C) [Hiles 1972]; 0.0062 mM for allohydroxy-L-lysine (pH 8.0, 37°C) [Hiles 1972]; 0.0238 mM for 5-hydroxy-lysine [Chang 1977]
Specific activity in Rattus norvegicus: 0.114 µmol/min/mg [Hiles 1972]
Source tissue in Rattus norvegicus: kidney [Hiles 1972]; liver [Hiles 1972]; kidney (cortex) [Chang 1977]
pH optimum in Rattus norvegicus: 7.7 [Hiles 1972]; 8 [Chang 1977]
pH range in Rattus norvegicus: 6-9 (25% of maximal activity at pH 6.0, 35% of maximal activity at pH 9.0) [Hiles 1972]
Temperature optimum in Rattus norvegicus: 37 °C (assay at) [Hiles 1972]
Storage in Rattus norvegicus: frozen, little loss of activity for weeks [Hiles 1972]
Purification in Rattus norvegicus: 1200fold [Hiles 1972]; partial [Hiles 1972, Chang 1977]
Substrates and products in Homo sapiens: ATP + 5-hydroxy-L-lysine -> ADP + O-phosphohydroxy-L-lysine (catalytic efficiency is 22fold higher with GTP than with ATP) [Veiga-da-Cunha 2012]; GTP + 5-hydroxy-D-lysine -> GDP + O-phosphohydroxy-D-lysine (best substrate is the physiological form 5-hydroxy-L-lysine but human enzyme can also phosphorylate at a lower rate at least one other isomer) [Veiga-da-Cunha 2012]; GTP + 5-hydroxy-L-lysine -> GDP + O-phosphohydroxy-L-lysine (best substrate is the physiological form 5-hydroxy-L-lysine but human enzyme can also phosphorylate at a lower rate at least one other isomer) [Veiga-da-Cunha 2012]; no substrates for phosphorylation: ethanolamine, hydroxyproline, homoserine, serine, or choline [Veiga-da-Cunha 2012]
KM in Homo sapiens: 0.0035 mM for GTP (pH 7.1, 30°C) [Veiga-da-Cunha 2012]; 0.0076 mM for 5-hydroxy-L-lysine (cosubstrate GTP, pH 7.1, 30°C) [Veiga-da-Cunha 2012]; 0.28 mM for 5-hydroxy-L-lysine (cosubstrate ATP, pH 7.1, 30°C) [Veiga-da-Cunha 2012]; 0.81 mM for ATP (pH 7.1, 30°C) [Veiga-da-Cunha 2012]
kcat/KM in Homo sapiens: 5 mM-1 s-1 for ATP (pH 7.1, 30°C) [Veiga-da-Cunha 2012]; 12 mM-1 s-1 for 5-hydroxy-L-lysine (cosubstrate ATP, pH 7.1, 30°C) [Veiga-da-Cunha 2012]; 45 mM-1 s-1 for 5-hydroxy-L-lysine (cosubstrate GTP, pH 7.1, 30°C) [Veiga-da-Cunha 2012]; 110 mM-1 s-1 for GTP (pH 7.1, 30°C) [Veiga-da-Cunha 2012]
Source tissue in Homo sapiens: kidney [Veiga-da-Cunha 2012]
Cloning in Homo sapiens: expression in Escherichia coli [Veiga-da-Cunha 2012]
Source tissue in Cebus albifrons / Mus musculus / Oryctolagus cuniculus: kidney [Hiles 1972]; liver [Hiles 1972]
Source tissue in Bos taurus / Gallus gallus: liver [Hiles 1972]
Source tissue in Chlorocebus aethiops: kidney [Hiles 1972]

Enzyme: EC 2.7.1.81: hydroxylysine kinase.
Class: Transferases > Transferring phosphorus-containing groups > Phosphotransferases with an alcohol group as acceptor
Synonyms: AGPHD1, guanosine triphosphate:5-hydroxy-L-lysine O-phosphotransferase, hydroxylysine kinase (phosphorylating), kinase, hydroxylysine (phosphorylating)
KEGG pathways: Lysine degradation
Protein in Rattus norvegicus: studied in [Hiles 1972, Chang 1977]
Protein in Homo sapiens: HYKK (A2RU49) [Veiga-da-Cunha 2012]
Names used in Homo sapiens: AGPHD1 [Veiga-da-Cunha 2012]
Protein in Cebus albifrons / Mus musculus / Oryctolagus cuniculus: studied in [Hiles 1972]
Protein in Bos taurus / Gallus gallus: studied in [Hiles 1972]
Protein in Chlorocebus aethiops: studied in [Hiles 1972]
Protein in no activity in Homo sapiens: no activity in liver and kidney [Hiles 1972]

References:
[Hiles 1972] Hiles, R.A.; Henderson, LaVell M. The partial purification and properties of hydroxylysine kinase from rat liver (1972), J. Biol. Chem., 247, 646-651.
[Chang 1977] Chang, A.Y. Guanosine triphosphate: 5-hydroxylysine phosphotransferase in rat kidney cortex (1977), Enzyme, 22, 230-234.
[Veiga-da-Cunha 2012] Veiga-da-Cunha, M.; Hadi, F.; Balligand, T.; Stroobant, V.; Van Schaftingen, E. Molecular identification of hydroxylysine kinase and of ammoniophospholyases acting on 5-phosphohydroxy-L-lysine and phosphoethanolamine (2012), J. Biol. Chem., 287, 7246-7255.